MNXR132411: thermolysin

Reaction: Benzyloxycarbonyl-Phe + Ile-Ala = Benzyloxycarbonyl-Phe-Ile-Ala + H2O
Not balanced or not checked.
EC numbers: 3.4.24.27 (thermolysin)

The same reaction in each source database:
- SABIO-RK 13869: H2O + Benzyloxycarbonyl-Phe-Ile-Ala = Benzyloxycarbonyl-Phe + Ile-Ala
